Terpenoid biosynthesis in Stevia rebaudiana (Stevia) (Eupatorium rebaudianum)

Class: Secondary metabolite biosynthesis

Member: Ent-kaurene synthase 1, chloroplastic, gene KS1-1, UniProt Q9XEH9, EC 4.2.3.19
  ent-copalyl diphosphate => ent-kaur-16-ene + diphosphate [RHEA:22220] PMID:10504563
  Cofactors: Mg(2+)
  Location: Plastid, chloroplast
  Evidence for the pathway: experimental (PMID:10504563)
Member: Ent-kaurene synthase 2, chloroplastic, gene KS22-1, UniProt Q9XEI0, EC 4.2.3.19
  ent-copalyl diphosphate => ent-kaur-16-ene + diphosphate [RHEA:22220] PMID:10504563
  Cofactors: Mg(2+)
  Location: Plastid, chloroplast
  Evidence for the pathway: experimental (PMID:10504563)
